Control of MBF-regulated transcription by the DNA replication checkpoint
Topology and Control of the Cell-Cycle-Regulated Transcriptional Circuitry. Steven B. Haase, et al. Genetics. 2014 Jan;196(1):65-90. PMC3872199, F5

Control of MBF-regulated transcription by the DNA replication checkpoint. The influence of the DNA replication checkpoint on the MBF transcriptional regulatory circuit is depicted. MBF-regulated promoters are normally repressed as cells progress into S phase as a consequence of the expression of the NRM1 gene and the accumulation of its product, the MBF-specific repressor, Nrm1 (dashed line, graph). When the DNA replication checkpoint is activated as a consequence of stalling of DNA replication forks, the DNA replication checkpoint pathway leads ultimately to the activation of the Rad53 protein kinase, which can phosphorylate the downstream protein kinase Dun1 and the Nrm1 protein. Phosphorylation activates Dun1, which can then phosphorylate the transcriptional repressor Crt1, leading to the activation of DNA damage response (DDR) genes. Phosphorylation of Nrm1 inactivates it as a transcriptional repressor, leading to persistent activation of MBF target genes (solid line, graph) to support repair of DNA and restoration of DNA replication. The color of subunits and arrows is as in .

Candidate Homo sapiens genes, from OCR of the figure and alias matching: CHEK2, DDR1, ATR, DDR2
